Reaction catalysed:
- 2 dimethylallyl diphosphate = (R,R)-chrysanthemyl diphosphate + diphosphate
Rhea reactions: 2 dimethylallyl diphosphate = (R,R)-chrysanthemyl diphosphate + diphosphate (RHEA:14009)
Cofactors recorded on its proteins: Mg(2+) (2), Mn(2+) (1)
Pathways recorded on its proteins:
- Isoprenoid biosynthesis (1)

Swiss-Prot proteins (2 in 2 organisms):
- Artemisia spiciformis (Snowfield sagebrush) (Artemisia tridentata spiciformis): FDS-5 (Q7XYS8)
- Tanacetum cinerariifolium (Dalmatian daisy) (Chrysanthemum cinerariifolium): CDS (P0C565)

This is EC 2.5.1.67, chrysanthemyl diphosphate synthase.
Other names: CPPase
Class: Transferases (EC 2.-.-.-) > Transferring alkyl or aryl groups, other than methyl groups (EC 2.5.-.-) > Transferring alkyl or aryl groups, other than methyl groups (EC 2.5.1.-)
Comments:
- Chrysanthemyl diphosphate is a monoterpene with a non-head-to-tail linkage; it is unlike most monoterpenoids, which are derived from geranyl diphosphate and have isoprene units that are linked head-to-tail.
- The mechanism of its formation is similar to that of the early steps of squalene and phytoene biosynthesis.
- Chrysanthemyl diphosphate is the precursor of chrysanthemic acid, the acid half of the pyrethroid insecticides found in chrysanthemums.
